Controlling the burn and fueling the fire - defining the role for the alarmin IL-33 in alloimmunity
Controlling the burn and fueling the fire - defining the role for the alarmin IL-33 in alloimmunity. Quan Liu, et al. Curr Opin Organ Transplant. ;21(1):45-52. PMC4704690, F1

(A) IL-33 is released by secretion from stressed cells (17,18, 25) or cell death/damage [], where it can target ST2+ immune cells, including DC, Treg, and ILC2. In the absence of (B) non-self molecule (i.e. bacteria or alloantigen [, ], IL-33 drives a regulation and reparative pathway. In this pathway DC are stimulated to secrete IL-2, which works with IL-33 to support Treg proliferation []. Expansion of the Treg pool would be expected to suppress inflammation and related T cell response. Likewise, IL-33 stimulation of both ILC2 and Treg induces their expression of Areg, which can facilitate tissue repair [, ]. In the presence of non-self, IL-33 can contribute to a pro-inflammatory pathway. Specifically, DC are stimulated to secrete IL-12, which promotes a Th1 response, but also up-regulates ST2 on CD8. CD8 expression of ST2 allows IL-33 to augment their production of Type 1 cytokines []. Likewise, IL-23 directly counteracts the IL-33-driven function of ST2+ Treg [].

Possible Homo sapiens genes, matched automatically to the figure's text: IL33, ST2, CD4, AREG, IFNG
